Interaction with lung resident cell membrane components leads to lung cancer
Homo sapiens pathway, WikiPathways WP5748
Classified as: lung cancer pathway; lung cancer; macrophage; inflammatory cell

Molecular Adverse Outcome Pathway for AOP 451, "Interaction with lung resident cell membrane components leads to lung cancer". Key Event nodes and the relationships between them are from AOP-Wiki RDF 97191db (2026-08-01); the green pathway nodes are the molecular pathways mapped to each Key Event and approved in the molAOP Builder (snapshot 2026-08-13).

Interactions:
- KE1495: Substance interaction with the lung resident cell membrane components leads to KE1496: Increased, secretion of proinflammatory mediators
- KE1495: Substance interaction with the lung resident cell membrane components leads to KE1115: Increase, Reactive oxygen species
- KE1495: Substance interaction with the lung resident cell membrane components leads to KE1669: Increased, DNA damage and mutation
- KE1496: Increased, secretion of proinflammatory mediators -- [Overview of proinflammatory and profibrotic mediators]
- KE1496: Increased, secretion of proinflammatory mediators leads to KE1497: Increased, recruitment of inflammatory cells
- KE1497: Increased, recruitment of inflammatory cells -- [Cells and molecules involved in local acute inflammatory response]
- KE1497: Increased, recruitment of inflammatory cells leads to KE780: Increase, Cytotoxicity (epithelial cells)
- KE780: Increase, Cytotoxicity (epithelial cells) -- [Apoptosis modulation and signaling]
- KE780: Increase, Cytotoxicity (epithelial cells) leads to KE1115: Increase, Reactive oxygen species
- KE780: Increase, Cytotoxicity (epithelial cells) leads to KE2006: Secondary genotoxicity
- KE1115: Increase, Reactive oxygen species -- [Oxidative stress response]
- KE1115: Increase, Reactive oxygen species -- [Molecular pathway for oxidative stress]
- KE1115: Increase, Reactive oxygen species leads to KE2006: Secondary genotoxicity
- KE2006: Secondary genotoxicity leads to KE1669: Increased, DNA damage and mutation
- KE1669: Increased, DNA damage and mutation -- [Genes and complexes involved in the DNA repair pathways]
- KE1669: Increased, DNA damage and mutation -- [DNA damage response]
- KE1669: Increased, DNA damage and mutation leads to KE870: Increase, Cell Proliferation
- KE870: Increase, Cell Proliferation -- [Cell cycle]
- KE870: Increase, Cell Proliferation leads to KE1670: Lung cancer
- KE1670: Lung cancer -- [Non-small cell lung cancer]
- KE1670: Lung cancer -- [Small cell lung cancer]

Linked pathways: Cells and molecules involved in local acute inflammatory response; Cell cycle; Genes and complexes involved in the DNA repair pathways; DNA damage response; Small cell lung cancer; Oxidative stress response; Overview of proinflammatory and profibrotic mediators; Non-small cell lung cancer; Apoptosis modulation and signaling; Molecular pathway for oxidative stress
Notes on components:
- [Cells and molecules involved in local acute inflammatory response]: molAOP Builder mapping: medium confidence, other connection; assessment relationship=bidirectional, basis=likely, specificity=includes, coverage=minor; approved 2026-08-10T10:33:34.038349
- [Cell cycle]: molAOP Builder mapping: high confidence, causative connection; assessment relationship=None, basis=None, specificity=None, coverage=None; approved 2026-04-12T21:38:30.437906
- [Genes and complexes involved in the DNA repair pathways]: molAOP Builder mapping: high confidence, responsive connection; assessment relationship=responsive, basis=known, specificity=includes, coverage=keysteps; approved 2026-08-10T08:16:36.889327
- [DNA damage response]: molAOP Builder mapping: high confidence, responsive connection; assessment relationship=responsive, basis=known, specificity=specific, coverage=keysteps; approved 2026-08-10T08:16:07.101413
- [Small cell lung cancer]: molAOP Builder mapping: medium confidence, undefined connection; assessment relationship=unclear, basis=known, specificity=includes, coverage=minor; approved 2026-08-10T08:15:49.703426
- [Oxidative stress response]: molAOP Builder mapping: high confidence, responsive connection; assessment relationship=responsive, basis=known, specificity=includes, coverage=keysteps; approved 2026-07-29T16:51:24.933445
- [Overview of proinflammatory and profibrotic mediators]: molAOP Builder mapping: high confidence, other connection; assessment relationship=bidirectional, basis=known, specificity=includes, coverage=keysteps; approved 2026-08-11T12:15:52.003925
- [Non-small cell lung cancer]: molAOP Builder mapping: medium confidence, undefined connection; assessment relationship=unclear, basis=known, specificity=includes, coverage=minor; approved 2026-08-10T08:16:00.110167
- [Apoptosis modulation and signaling]: molAOP Builder mapping: medium confidence, responsive connection; assessment relationship=responsive, basis=possible, specificity=includes, coverage=keysteps; approved 2026-08-11T12:29:09.047459
- [Molecular pathway for oxidative stress]: molAOP Builder mapping: high confidence, responsive connection; assessment relationship=None, basis=None, specificity=None, coverage=None; approved 2026-03-03T08:48:46.883531
References:
- Martens M et al. (2022) Providing Adverse Outcome Pathways from the AOP-Wiki in a Semantic Web Format to Increase Usability and Accessibility of the Content Appl In Vitro Toxicol. PMID 35388368
- Martens M et al. (2018) Introducing WikiPathways as a Data-Source to Support Adverse Outcome Pathways for Regulatory Risk Assessment of Chemicals and Nanomaterials Front Genet. PMID 30622555